Circular RNAs modulate Hippo-YAP signaling: functional mechanisms in cancer
Circular RNAs modulate Hippo-YAP signaling: functional mechanisms in cancer. Javeria Qadir, et al. Theranostics. 2022;12(9):4269-4287. PMC9169354, F2

Diagrammatic illustration of circRNAs regulating the Hippo-YAP signaling pathway. (A) The Hippo pathway is triggered in response to a wide variety of physical, mechanical and biochemical signals, or by FAT family of Cadherins (FAT1-4), thus regulating diverse biological processes and pathological states including cancer. (B) hsa_circ_000585 binds to miR-615-5p and modulates AMOT activity in cholangiosarcoma. (C) circLARP4 and circRNA_0000140 regulate LATS1/2 expression by sponging miR-424-5p and miR-31 in gastric cancer and oral squamous cell carcinoma, respectively. (D) Hsa_circ0091074 controls TAZ activity by forming an endogenous sponge for miR-1297. (E) Hsa_circ_0023404, circPPP1R12A, circRNA_104075, circDDYL, circFAT1, circ0106714, circRNA_000585, and hsa_circ_0005273 act as sponges for miRNAs in cervical cancer, colon cancer, hepatocellular carcinoma, multiple myeloma, osteosarcoma, colorectal cancer, cholangiosarcoma, and breast cancer, respectively. In contrast, circYAP inhibits YAP1 translation through protein binding mechanisms and acts as tumor suppressor in breast and liver cancers. (F) circPVT1 binds to miR-497-5p and alters the activity of the YAP/TEAD complex in head and neck squamous cell carcinoma.

Automatic matches of the figure's words to Homo sapiens gene names (unchecked): FRMD6, MST1, SAV1, LATS1, AMOT, AREG, MYC, FGF1, ID1
Automatic matches of the figure's words to Mus musculus gene names (unchecked): Frmd6, Mst1, Sav1, Lats1, Amot, Areg, Myc, Fgf1, Id1
